Source: MetaCyc pathway diagram

Processes:
1. neolinustatin + H2O => D-glucopyranose + lotaustralin
   catalysed by: β-diglucosidase (linustinase subunit II, linustinase subunit I) (inhibited by D-glucono-1,5-lactone)
2. H2O + lotaustralin => D-glucopyranose + (2R)-2-hydroxy-2-methylbutanenitrile
   catalysed by: lotaustralin beta-glucosidase; β-glucosidase (linamarase subunit II, linamarase subunit I) (inhibited by D-glucono-1,5-lactone); β-glucosidase
3. (2R)-2-hydroxy-2-methylbutanenitrile => hydrogen cyanide + butan-2-one
   catalysed by: (S)-hydroxynitrile lyase; aliphatic (R)-hydroxynitrile lyase

Pathway name: neolinustatin bioactivation

Identifier: PWY-7092
